A KEGG ortholog group

## Reactions catalysed
* Iridotrial + [Reduced NADPH---hemoprotein reductase] + Oxygen <=> 7-Deoxyloganetate + [Oxidized NADPH---hemoprotein reductase] + H2O (R12182)
* cis-trans-Nepetalactol + [Reduced NADPH---hemoprotein reductase] + Oxygen <=> 7-Deoxyloganetic alcohol + [Oxidized NADPH---hemoprotein reductase] + H2O (R12231)
* 7-Deoxyloganetic alcohol + [Reduced NADPH---hemoprotein reductase] + Oxygen <=> Iridotrial + [Oxidized NADPH---hemoprotein reductase] + 2 H2O (R12253)

## Pathways
* Monoterpenoid biosynthesis (map00902)
* Metabolic pathways (map01100)
* Biosynthesis of secondary metabolites (map01110)

## Functional classification
* KEGG Orthology (KO) > Brite Hierarchies > Protein families: metabolism > Cytochrome P450
* Enzymes > 1. Oxidoreductases > 1.14  Acting on paired donors, with incorporation or reduction of molecular oxygen > 1.14.14  With reduced flavin or flavoprotein as one donor, and incorporation of one atom of oxygen into the other donor > 1.14.14.161  this ortholog
* Cytochrome P450 > Cytochrome P450, plant type > CYP76 family

The ortholog described above: nepetalactol monooxygenase
KEGG ortholog K20618
Symbol: CYP76A26
EC: 1.14.14.161

## References
* Salim V et al. 7-deoxyloganetic acid synthase catalyzes a key 3 step oxidation to form 7-deoxyloganetic acid in Catharanthus roseus iridoid biosynthesis. Phytochemistry 101:23-31 (2014) PMID:24594312 [CYP76A26]
